choD (Cholesterol oxidase, P9WMV9), Mycobacterium tuberculosis H37Rv
============================================================

Lipid metabolism enzyme curated in SwissLipids (SLP:000001277). Curated reactions: 1.

- cholesterol + O2 => cholest-5-en-3-one + H2O2 [RHEA:32184]